Rienksma2014 - Genome-scale constraint-based metabolic model of M.tuberculosis (BioModels MODEL1411110000): Porphyrin metabolism
Organism: Mycobacterium tuberculosis
16 reactions and 12 genes.

- S-Adenosyl-L-methionine + Precorrin 2 => Precorrin 3A + S-Adenosyl-L-homocysteine in the cytoplasm. R03948 (EC 2.1.1.130), encoded by Rv2066.
- H+ + L-Glutamate + NADPH => Water + NADP+ + (S)-4-Amino-5-oxopentanoate in the cytoplasm. GSEALD, no gene assigned.
- (S)-4-Amino-5-oxopentanoate => 5-Aminolevulinate in the cytoplasm. R02272 (EC 5.4.3.8), encoded by Rv0524.
- 2 5-Aminolevulinate => 2 Water + Porphobilinogen in the cytoplasm. R00036 (EC 4.2.1.24), encoded by Rv0512.
- Water + 4 Porphobilinogen => 4 NH3 + Hydroxymethylbilane in the cytoplasm. R00084 (EC 2.5.1.61), encoded by Rv0510.
- Hydroxymethylbilane => Water + Uroporphyrinogen III in the cytoplasm. R03165 (EC 4.2.1.75), encoded by Rv0511.
- S-Adenosyl-L-methionine + Uroporphyrinogen III => S-Adenosyl-L-homocysteine + Precorrin 1 in the cytoplasm. R07237 (EC 2.1.1.107), encoded by Rv2847c.
- Uroporphyrinogen III => 4 CO2 + Coproporphyrinogen III in the cytoplasm. R03197 (EC 4.1.1.37), encoded by Rv2678c.
- Oxygen + Coproporphyrinogen III => 2 Water + 2 CO2 + Protoporphyrinogen IX in the cytoplasm. R03220 (EC 1.3.3.3), encoded by Rv2388c.
- 3 Oxygen + Protoporphyrinogen IX => 3 Hydrogen peroxide + Protoporphyrin in the cytoplasm. R03222 (EC 1.3.3.4), encoded by Rv2677c or Rv1300.
- Fe2+ + Protoporphyrin => 2 H+ + Heme in the cytoplasm. R00310 (EC 4.99.1.1), encoded by Rv1485.
- 2 S-Adenosyl-L-methionine + Coproporphyrinogen III => 2 CO2 + 2 Deoxyadenosine + 2 L-Methionine + Protoporphyrinogen IX in the cytoplasm. R06895 (EC 1.3.99.22), encoded by Rv2388c.
- L-Alanine + 4-Oxoglutarate semialdehyde <=> Pyruvate + 5-Aminolevulinate in the cytoplasm. R02271, no gene assigned.
- 2-Oxoglutarate + Glyoxylate <=> CO2 + 2-hydroxy-3-oxoadipate in the cytoplasm. R00474 (EC 2.2.1.5), encoded by Rv1248c.
- 2-hydroxy-3-oxoadipate => CO2 + 5-hydroxylevulinic acid in the cytoplasm. HLA, no gene assigned.
- NAD+ + 5-hydroxylevulinic acid => H+ + NADH + 4-Oxoglutarate semialdehyde in the cytoplasm. OGSAL, no gene assigned.